IscR regulon
Xanthomonas campestris pv. campestris str. ATCC 33913, RegPrecise 3

Biological process: Iron-sulfur cluster biogenesis
Effector: Iron-sulfur cluster redox state
Regulator family: Rrf2
Regulator locus tag: XCC2765
Regulog: IscR - Xanthomonadales
Regulator type: Transcription factor
Regulation mode: activator (repressor)
Size: 5 genes in 1 operons
Method: comparative genomics reconstruction; positions are relative to the first gene's start codon

Regulated operons:
Operon iscR-sufB-sufC-sufD-sufS
  Site: AAAGAGTACAATTTCGGTCCGCTTT at -44 (score 8.4)
  iscR (XCC2765): Iron-sulfur cluster regulator IscR
  sufB (XCC2766): Iron-sulfur cluster assembly protein SufB
  sufC (XCC2767): Iron-sulfur cluster assembly ATPase protein SufC
  sufD (XCC2768): Iron-sulfur cluster assembly protein SufD
  sufS (XCC2769): Cysteine desulfurase (EC 2.8.1.7), SufS subfamily
